Ortholog: cholestenol Delta-isomerase
KEGG ortholog K01824
Symbol: EBP
EC: 5.3.3.5

[Reactions catalysed]
* Lathosterol <=> 5alpha-Cholest-8-en-3beta-ol (R03353)
* Zymosterol <=> 5alpha-Cholesta-7,24-dien-3beta-ol (R04804)
* 4alpha-Methylfecosterol <=> 24-Methylenelophenol (R07484)

[Pathways]
* Steroid biosynthesis (map00100)
* Metabolic pathways (map01100)
* Biosynthesis of secondary metabolites (map01110)

[Modules]
* Cholesterol biosynthesis, FPP => cholesterol (M00101)
* Phytosterol biosynthesis, squalene 2,3-epoxide => campesterol/sitosterol (M00917)

[Diseases]
* X-linked chondrodysplasia punctata (H01194)
* MEND syndrome (H02248)

[Functional classification]
* Enzymes > 5. Isomerases > 5.3  Intramolecular oxidoreductases > 5.3.3  Transposing C=C bonds > 5.3.3.5  cholestenol Delta-isomerase

[Genes in model organisms]
* Homo sapiens (human): EBP
* Mus musculus (house mouse): Ebp
* Arabidopsis thaliana (thale cress): HYD1
* Rattus norvegicus (rat): Ebp
* Danio rerio (zebrafish): ebp
* Oryza sativa japonica (Japanese rice): P0436E04.5

[Cross-references]
* GO: 0047750

[References]
* Silve S et al. Emopamil-binding protein, a mammalian protein that binds a series of structurally diverse neuroprotective agents, exhibits delta8-delta7 sterol isomerase activity  in yeast. J Biol Chem 271:22434-40 (1996) PMID:8798407
